Pcdha3 (MGI:MGI:2447313)
GO-CAM causal activity model. Organism: Mus musculus.

Annotated activities:
- Pcdha3 has no recorded molecular function [no data found: GO_REF:0000015]
- Pcdha3 acts causally upstream of or within cell adhesion [author statement supported by traceable reference: PMID 11230163]
Other statements:
- Pcdha3 (located in membrane) [direct assay: PMID 15347688]